EC 2.4.1.234: kaempferol 3-O-galactosyltransferase

Reaction catalysed:
- kaempferol + UDP-alpha-D-galactose = kaempferol 3-O-beta-D-galactoside + UDP + H(+)
Other names: F3GalTase
Comments:
- Acts on the endogenous flavonols kaempferol and quercetin, to a lesser extent on myricetin and fisetin, and weakly on galangin and isorhamnetin.
- The reaction can occur equally well in both directions.
Class: Transferases (EC 2.-.-.-) > Glycosyltransferases (EC 2.4.-.-) > Hexosyltransferases (EC 2.4.1.-)
Rhea reactions: kaempferol + UDP-alpha-D-galactose = kaempferol 3-O-beta-D-galactoside + UDP + H(+) (RHEA:15709)

Swiss-Prot proteins (1 in 1 organisms):
- Petunia hybrida (Petunia): Q9SBQ8
